# ATP11C
Organism: Homo sapiens
Identifier: Q8NB49
Protein name: Phospholipid-transporting ATPase IG

Regulation collected from pathway and interaction resources:
ATM (Serine-protein kinase ATM) acts on ATP11C [SPIKE; PMID 17525332]
AR (Androgen receptor) regulates transcription of ATP11C [HTRIdb; PMID 20610535]
Binding partners, no direction known: TMEM30A [HINT, IntAct; PMID 21914794, 31571211, 32493773, 32997992, 33961781, 34922944]

Intercellular roles and location: intracellular, plasma membrane, receptor, transmembrane